N-acetyl-D-Man-beta-(1,4)- GlcA-beta-(1,2)-N-acetyl-D-Man-alpha-(1,3)-D-Glc-beta-(1,4)-Glc-alpha-1-diphosphoundecaprenol (cpd23576) in ModelSEED biochemistry

formula C89H141O35P2, charge -3, mass 1834.0; SMILES C/C=C(/C)CC/C=C(/C)CC/C=C(/C)CC/C=C(/C)CC/C=C(/C)CC/C=C(/C)CC/C=C(/C)CC/C=C(/C)CC/C=C(\C)CC/C=C(\C)CC/C=C(\C)COP(=O)([O-])OP(=O)([O-])O[C@H]1O[C@H](CO)[C@@H](O[C@@H]2O[C@H](CO)[C@@H](O)[C@H](O[C@H]3O[C@H](COC(C)=O)[C@@H](O)[C@H](O)[C@@H]3O[C@@H]3O[C@H](C(=O)[O-])[C@@H](O[C@@H]4O[C@H](COC(C)=O)[C@@H](O)[C@H](O)[C@@H]4O)[C@H](O)[C@H]3O)[C@H]2O)[C@H](O)[C@H]1O; InChIKey WXHLSPDGJCEEES-FXCCJKEVSA-K

Synonyms: 6-O-acetyl-D-Man-beta-(1,4)- GlcA-beta-(1,2)-N-acetyl-D-Man-alpha-(1,3)-D-Glc-beta-(1,4)-Glc-alpha-1-diphosphoundecaprenol; 6-O-acetyl-beta-D-mannosyl-(1,4)-beta-D-glucoronate-(1,2)-alpha-N-acetyl-D-mannosyl-(1,3)-beta-D-glucosyl-(1,4)-alpha-D-glucosyl-PP-Und; 6-O-acetyl-beta-D-mannosyl-(1,4)-beta-D-glucoronate-(1,2)-alpha-N-acetyl-D-mannosyl-(1,3)-beta-D-glucosyl-(1,4)-alpha-D-glucosyl-diphosphoundecaprenol; N-acetyl-beta-D-mannosyl-(1,4)-beta-D-glucoronate-(1,2)-alpha-N-acetyl-D-mannosyl-(1,3)-beta-D-glucosyl-(1,4)-alpha-D-glucosyl-diphosphoundecaprenol; diacetylated xanthan monomer

MetaCyc CPD-12782

Formed in:
- Acetyl-CoA + D-Man-beta-(1,4)- GlcA-beta-(1,2)-6-O-acetyl-D-Man-alpha-(1,3)-D-Glc-beta-(1,4)-Glc-alpha-1-diphosphoundecaprenol <=> CoA + N-acetyl-D-Man-beta-(1,4)- GlcA-beta-(1,2)-N-acetyl-D-Man-alpha-(1,3)-D-Glc-beta-(1,4)-Glc-alpha-1-diphosphoundecaprenol (rxn22151)
Consumed in:
- N-acetyl-D-Man-beta-(1,4)- GlcA-beta-(1,2)-N-acetyl-D-Man-alpha-(1,3)-D-Glc-beta-(1,4)-Glc-alpha-1-diphosphoundecaprenol <=> Bactoprenyl diphosphate + Xanthan (rxn22153)